EC 5.5.1.4: inositol-3-phosphate synthase (BRENDA) (part 4 of 5)
Reaction: D-glucose 6-phosphate = 1D-myo-inositol 3-phosphate

Protein in Anguilla anguilla: A0A143Y3U8 [Kalujnaia 2016]
Natural substrates and products in Anguilla anguilla: D-Glucose 6-phosphate -> L-myo-Inositol 1-phosphate [Kalujnaia 2016]; D-glucose 6-phosphate -> 1D-myo-inositol 3-phosphate [Kalujnaia 2016]
Cofactors in Anguilla anguilla: NAD+ (required) [Kalujnaia 2016]
Expression in Anguilla anguilla: up-regulated (seawater acclimation results in a 2.5fold increase in mRNA expression) [Kalujnaia 2016]
Source tissue in Anguilla anguilla: brain [Kalujnaia 2016]; esophagus [Kalujnaia 2016]; eye [Kalujnaia 2016]; fin [Kalujnaia 2016]; gill [Kalujnaia 2016]; heart [Kalujnaia 2016]; intestine [Kalujnaia 2016]; liver [Kalujnaia 2016]; muscle [Kalujnaia 2016]; oocyte [Kalujnaia 2016]; skin [Kalujnaia 2016]; spleen [Kalujnaia 2016]; stomach [Kalujnaia 2016]
Subunits in Anguilla anguilla: x * 60400, calculated from amino acid sequence [Kalujnaia 2016]
Names used in Anguilla anguilla: MIPS [Kalujnaia 2016]; myo-D-inositol 3-phosphate synthase [Kalujnaia 2016]

Protein in Zea mays: Q9FPK7 [Shukla 2004]; studied in [Abid 2009]
Natural substrates and products in Zea mays: D-glucose 6-phosphate -> 1D-myo-inositol 3-phosphate [Shukla 2004]
Substrates and products in Zea mays: D-Glucose 6-phosphate -> L-myo-Inositol 1-phosphate [Abid 2009]
Cofactors in Zea mays: NAD+ [Abid 2009]
Function in Zea mays: physiological function (MIPS is a pivotal biosynthetic enzyme in the myo-inositol pathway, including the synthesis of phytic acid) [Abid 2009]
Localisation in Zea mays: cytosol [Abid 2009]
Source tissue in Zea mays: kernel [Shukla 2004]; leaf [Shukla 2004, Abid 2009]; expression analysis in wild-type and ipa 1-1 mutant leaves [Shukla 2004]; cotyledon [Abid 2009]; embryo [Abid 2009]; root [Abid 2009]
Variants in Zea mays: maize mutant ipa 1-1 produces kernels containing low phytic acid, reducd by 66% compared to the wild-type maize kernels probably due to a mutation in the gene encoding the enzyme, i.e. gene MIPS, overview [Shukla 2004]
Temperature optimum in Zea mays: 30 °C (assay at) [Shukla 2004]
Cloning in Zea mays: cloning of gene MIPS encoding the enzyme, DNA sequence determination [Shukla 2004]
Application in Zea mays: biotechnology (the enzyme is a possible target for genetic modification of maize plants to get low phytic acid containing variants) [Shukla 2004]
Names used in Zea mays: INS (3) P1 synthase [Shukla 2004]; MIPS [Shukla 2004, Abid 2009]; myo-inositol phosphate synthase [Shukla 2004, Abid 2009]

Protein in Lilium longiflorum: studied in [Sherman 1981, Loewus 1984, Majumder 1997, Loewus 1980a, Loewus 1980b]
Reaction and mechanism in Lilium longiflorum: D-glucose 6-phosphate = 1D-myo-inositol 3-phosphate (it is possible that the enzyme has an aldol step in the enzymatic pathway which is of neither classical aldolase type) [Sherman 1981]; D-glucose 6-phosphate = 1D-myo-inositol 3-phosphate (ordered sequential mechanism with NAD+ adding first) [Loewus 1984]; D-glucose 6-phosphate = 1D-myo-inositol 3-phosphate (reaction proceeds with stereospecific loss of the pro-6R and incorporation of the pro-6S hydrogen into the product. The ring closure thus occurs in a retention mode at C-6 of the substrate) [Loewus 1980b]
Natural substrates and products in Lilium longiflorum: D-Glucose 6-phosphate -> ? (the enzyme catalyzes the first committed step in the production of all inositol containing compounds, including phospholipids) [Majumder 1997]; D-Glucose 6-phosphate -> ? (functional role of the myo-inositol oxidation pathway during in vivo conversion of glucose into galactosyluronic residues of pectin in germinating lilly pollen) [Loewus 1980a]
Substrates and products in Lilium longiflorum: D-Glucose 6-phosphate -> L-myo-Inositol 1-phosphate [Sherman 1981, Loewus 1984, Majumder 1997, Loewus 1980a, Loewus 1980b]
Cofactors in Lilium longiflorum: NAD+ (required, Km: 0.0024) [Loewus 1984]
Inhibitors (-) in Lilium longiflorum: EDTA (no inhibition) [Sherman 1981]; 2-deoxy-D-glucose 6-phosphate [Loewus 1984]; NADH [Loewus 1984]
Source tissue in Lilium longiflorum: pollen [Sherman 1981, Loewus 1984, Majumder 1997, Loewus 1980b]; pollen (germinating) [Loewus 1980a]
Subunits in Lilium longiflorum: x * 61000, SDS-PAGE [Loewus 1984]; trimer (3 * 61000) [Majumder 1997]
Molecular weight in Lilium longiflorum: 61000 Da (x * 61000, SDS-PAGE) [Loewus 1984]; 157000 Da (gel filtration) [Loewus 1984, Majumder 1997]; 61000 Da (3 * 61000) [Majumder 1997]
pH optimum in Lilium longiflorum: 7.8-8.5 [Loewus 1984, Majumder 1997]

Protein in Trypanosoma brucei: studied in [Reynolds 2009]; Tb10.6k15.3600 (Q38AQ2) [Lu 2018]
Natural substrates and products in Trypanosoma brucei: D-Glucose 6-phosphate => L-myo-Inositol 1-phosphate [Lu 2018]
Substrates and products in Trypanosoma brucei: D-Glucose 6-phosphate -> L-myo-Inositol 1-phosphate [Reynolds 2009]
Cofactors in Trypanosoma brucei: NAD+ [Reynolds 2009]; NAD+ (required) [Lu 2018]
Inhibitors (-) in Trypanosoma brucei: not inhibited by up to 50 mM D-glucose [Lu 2018]; phosphate (the enzyme activity is almost completely abolished at 125 mM) [Lu 2018]; sodium hexametaphosphate (the enzyme activity is almost completely abolished at 20 mM) [Lu 2018]
IC50 in Trypanosoma brucei: 15 mM for sodium hexametaphosphate (at pH 7.0 and 37°C) [Lu 2018]; 50 mM for phosphate (at pH 7.0 and 37°C) [Lu 2018]
Function in Trypanosoma brucei: malfunction (the inositol 3-phosphate synthase-deficient mutant is not virulent in mice and loses viability in macrophages) [Reynolds 2009]
Cloning in Trypanosoma brucei: expressed in Escherichia coli [Lu 2018]
Purification in Trypanosoma brucei: Ni-NTA column chromatography [Lu 2018]
Application in Trypanosoma brucei: synthesis (production of myo-inositol from glucose by a novel trienzymatic cascade of polyphosphate glucokinase, inositol 1-phosphate synthase and inositol monophosphatase. myo-Inositol (inositol) is important in the cosmetics, pharmaceutical and functional food industries. The conversion ratio from glucose to inositol reaches 90%, which is promising for the enzymatic synthesis of inositol without ATP supplementation) [Lu 2018]
Names used in Trypanosoma brucei: Ino1p [Reynolds 2009]; inositol 3-phosphate synthase [Reynolds 2009]; Inositol 1-phosphate synthase [Lu 2018]; IPS [Lu 2018]

Protein in Taxus baccata: studied in [Chhetri 2004]
Natural substrates and products in Taxus baccata: D-Glucose 6-phosphate -> L-myo-Inositol 1-phosphate (important in myo-inositol level regulation) [Chhetri 2004]
Substrates and products in Taxus baccata: D-Glucose 6-phosphate -> L-myo-Inositol 1-phosphate [Chhetri 2004]
Metals and ions in Taxus baccata: NH4+ (strong activation) [Chhetri 2004]
Inhibitors (-) in Taxus baccata: Cu2+ (strong inhibition) [Chhetri 2004]; Hg2+ (strong inhibition) [Chhetri 2004]; Mn2+ (slight inhibition) [Chhetri 2004]; Na+ (slight inhibition) [Chhetri 2004]; Zn2+ (strong inhibition) [Chhetri 2004]
KM in Taxus baccata: Vmax is 2.95 mM [Chhetri 2004]; 1.05 mM for D-glucose 6-phosphate (pH 7.0-7.5, 30°C) [Chhetri 2004]
Source tissue in Taxus baccata: leaf (young needle) [Chhetri 2004]; needle (young) [Chhetri 2004]
pH optimum in Taxus baccata: 7-7.5 [Chhetri 2004]
Temperature optimum in Taxus baccata: 30 °C [Chhetri 2004]
Purification in Taxus baccata: about 85fold from young needles [Chhetri 2004]
Names used in Taxus baccata: L-myo-Inositol-1-phosphate synthase [Chhetri 2004]; MIPS [Chhetri 2004]

Protein in Arthrospira platensis: studied in [RayChaudhuri 1997, Majumder 1997]
Natural substrates and products in Arthrospira platensis: D-Glucose 6-phosphate -> ? (the enzyme catalyzes the first committed step in the production of all inositol containing compounds, including phospholipids) [Majumder 1997]
Substrates and products in Arthrospira platensis: D-Glucose 6-phosphate -> L-myo-Inositol 1-phosphate (absolute specificity for) [RayChaudhuri 1997]; D-Glucose 6-phosphate -> L-myo-Inositol 1-phosphate [Majumder 1997]
KM in Arthrospira platensis: 0.11 mM for NAD+ (cytosolic enzyme) [RayChaudhuri 1997]; 2.17 mM for glucose 6-phosphate (cytosolic enzyme) [RayChaudhuri 1997]
Localisation in Arthrospira platensis: cytosol [RayChaudhuri 1997, Majumder 1997]
Subunits in Arthrospira platensis: tetramer (4 * 67000, chloroplastic enzyme, SDS-PAGE) [RayChaudhuri 1997]; trimer (3 * 67000, cytosolic enzyme, SDS-PAGE) [RayChaudhuri 1997, Majumder 1997]; tetramer [Majumder 1997]
Molecular weight in Arthrospira platensis: 67000 Da (3 * 67000, cytosolic enzyme, SDS-PAGE) [RayChaudhuri 1997, Majumder 1997]; 67000 Da (4 * 67000, chloroplastic enzyme, SDS-PAGE) [RayChaudhuri 1997]; 200300 Da (cytosolic enzyme, gel filtration) [RayChaudhuri 1997, Majumder 1997]
pH optimum in Arthrospira platensis: 7.8 (cytosolic enzyme) [RayChaudhuri 1997]; 7.8 [Majumder 1997]
Temperature optimum in Arthrospira platensis: 35-37 °C [RayChaudhuri 1997]

Protein in Mesembryanthemum crystallinum: studied in [Ishitani 1996, Majumder 1997, Abid 2009]
Reaction and mechanism in Mesembryanthemum crystallinum: D-glucose 6-phosphate = 1D-myo-inositol 3-phosphate (RNA amounts are upregulated at least 5fold during salinity stress) [Ishitani 1996]
Natural substrates and products in Mesembryanthemum crystallinum: D-Glucose 6-phosphate -> ? (the enzyme catalyzes the first committed step in the production of all inositol containing compounds, including phospholipids) [Majumder 1997]
Substrates and products in Mesembryanthemum crystallinum: D-Glucose 6-phosphate -> L-myo-Inositol 1-phosphate [Ishitani 1996, Majumder 1997, Abid 2009]
Cofactors in Mesembryanthemum crystallinum: NAD+ [Abid 2009]
Function in Mesembryanthemum crystallinum: physiological function (MIPS is a pivotal biosynthetic enzyme in the myo-inositol pathway, including the synthesis of phytic acid) [Abid 2009]
Localisation in Mesembryanthemum crystallinum: cytosol [Abid 2009]
Source tissue in Mesembryanthemum crystallinum: cotyledon [Abid 2009]; embryo [Abid 2009]; leaf [Abid 2009]; root [Abid 2009]
Subunits in Mesembryanthemum crystallinum: x * 56761, calculation from nucleotide sequence [Majumder 1997]
Molecular weight in Mesembryanthemum crystallinum: 56761 Da (x * 56761, calculation from nucleotide sequence) [Majumder 1997]
Names used in Mesembryanthemum crystallinum: MIPS [Abid 2009]; myo-inositol phosphate synthase [Abid 2009]

Protein in Glycine max: studied in [Chiera 2007, Abid 2009, Hazra 2016]
Natural substrates and products in Glycine max: D-Glucose 6-phosphate -> L-myo-Inositol 1-phosphate [Hazra 2016]
Substrates and products in Glycine max: D-Glucose 6-phosphate -> L-myo-Inositol 1-phosphate [Abid 2009]
Cofactors in Glycine max: NAD+ [Abid 2009]; NAD+ (required) [Hazra 2016]
Function in Glycine max: physiological function (MIPS is a pivotal biosynthetic enzyme in the myo-inositol pathway, including the synthesis of phytic acid) [Abid 2009]
Localisation in Glycine max: cytosol [Abid 2009]
Source tissue in Glycine max: seed (seed-specific expression of isoform GmMIPS-1 in the outer integumentary layer during early seed development. Enzyme is associated with oxalate crystal idioblasts) [Chiera 2007]; cotyledon [Abid 2009]; embryo [Abid 2009]; leaf [Abid 2009]; root [Abid 2009]
Names used in Glycine max: MIPS [Abid 2009, Hazra 2016]; myo-inositol phosphate synthase [Abid 2009]; myo-inositol 1-phosphate synthase [Hazra 2016]

Protein in Brassica napus: studied in [Majumder 1997, Abid 2009]
Natural substrates and products in Brassica napus: D-Glucose 6-phosphate -> ? (the enzyme catalyzes the first committed step in the production of all inositol containing compounds, including phospholipids) [Majumder 1997]
Substrates and products in Brassica napus: D-Glucose 6-phosphate -> L-myo-Inositol 1-phosphate [Majumder 1997, Abid 2009]
Cofactors in Brassica napus: NAD+ [Abid 2009]
Function in Brassica napus: physiological function (MIPS is a pivotal biosynthetic enzyme in the myo-inositol pathway, including the synthesis of phytic acid) [Abid 2009]
Localisation in Brassica napus: cytosol [Abid 2009]
Source tissue in Brassica napus: cotyledon [Abid 2009]; embryo [Abid 2009]; leaf [Abid 2009]; root [Abid 2009]
Subunits in Brassica napus: x * 46249, calculation from nucleotide sequence [Majumder 1997]
Molecular weight in Brassica napus: 46249 Da (x * 46249, calculation from nucleotide sequence) [Majumder 1997]
Names used in Brassica napus: MIPS [Abid 2009]; myo-inositol phosphate synthase [Abid 2009]

Protein in Citrus x paradisi: studied in [Majumder 1997, Abid 2009]
Natural substrates and products in Citrus x paradisi: D-Glucose 6-phosphate -> ? (the enzyme catalyzes the first committed step in the production of all inositol containing compounds, including phospholipids) [Majumder 1997]
Substrates and products in Citrus x paradisi: D-Glucose 6-phosphate -> L-myo-Inositol 1-phosphate [Majumder 1997, Abid 2009]
Cofactors in Citrus x paradisi: NAD+ [Abid 2009]
Function in Citrus x paradisi: physiological function (MIPS is a pivotal biosynthetic enzyme in the myo-inositol pathway, including the synthesis of phytic acid) [Abid 2009]
Localisation in Citrus x paradisi: cytosol [Abid 2009]
Source tissue in Citrus x paradisi: cotyledon [Abid 2009]; embryo [Abid 2009]; leaf [Abid 2009]; root [Abid 2009]
Subunits in Citrus x paradisi: x * 56337, calculation from nucleotide sequence [Majumder 1997]
Molecular weight in Citrus x paradisi: 56337 Da (x * 56337, calculation from nucleotide sequence) [Majumder 1997]
Names used in Citrus x paradisi: MIPS [Abid 2009]; myo-inositol phosphate synthase [Abid 2009]

Protein in Pinus ponderosa: studied in [Majumder 1997, Gumber 1984]
Natural substrates and products in Pinus ponderosa: D-Glucose 6-phosphate -> ? (the enzyme catalyzes the first committed step in the production of all inositol containing compounds, including phospholipids) [Majumder 1997]
Substrates and products in Pinus ponderosa: D-Glucose 6-phosphate -> L-myo-Inositol 1-phosphate [Majumder 1997, Gumber 1984]
Cofactors in Pinus ponderosa: NAD+ (required) [Gumber 1984]
Activators (+) in Pinus ponderosa: NH4+ (stimulates) [Gumber 1984]
Inhibitors (-) in Pinus ponderosa: 2-deoxy-D-glucose 6-phosphate [Gumber 1984]; NEM (protection by D-glucose 6-phosphate in presence of NAD+) [Gumber 1984]; PCMB (protection by D-glucose 6-phosphate in presence of NAD+) [Gumber 1984]
KM in Pinus ponderosa: 0.33 mM for glucose 6-phosphate [Gumber 1984]
Source tissue in Pinus ponderosa: pollen [Majumder 1997, Gumber 1984]
Molecular weight in Pinus ponderosa: 155000 Da [Majumder 1997]
pH optimum in Pinus ponderosa: 7.3-7.8 [Majumder 1997, Gumber 1984]
Storage in Pinus ponderosa: -20°C, partially purified enzyme is stable for at least 6 months [Gumber 1984]
Purification in Pinus ponderosa: partial [Gumber 1984]

Protein in Azolla filiculoides: aquatic fern [Oren Benaroya 2004]
Reaction and mechanism in Azolla filiculoides: D-glucose 6-phosphate = L-myo-inositol 1-phosphate (reaction mechanism involves 3 reaction steps: 1. oxidation by NAD+, 2. condensation to a cyclic molecule, 3. reduction by NADH) [Oren Benaroya 2004]
Natural substrates and products in Azolla filiculoides: D-Glucose 6-phosphate -> L-myo-Inositol 1-phosphate (key enzyme in phytate biosynthesis, a phosphate-rich storage molecule) [Oren Benaroya 2004]
Substrates and products in Azolla filiculoides: D-Glucose 6-phosphate -> L-myo-Inositol 1-phosphate (reaction mechanism involves 3 reaction steps: 1. oxidation by NAD+, 2. condensation to a cyclic molecule, 3. reduction by NADH) [Oren Benaroya 2004]
Cofactors in Azolla filiculoides: NAD+ (dependent on) [Oren Benaroya 2004]; NADH (dependent on) [Oren Benaroya 2004]
Metals and ions in Azolla filiculoides: Cd2+ (modulates enzyme expression increasing or decreasing it dependent on growth conditions, overview) [Oren Benaroya 2004]; NaCl (modulates enzyme expression increasing or decreasing it dependent on growth conditions, overview) [Oren Benaroya 2004]; phosphate (modulates enzyme expression increasing or decreasing it dependent on growth conditions, overview) [Oren Benaroya 2004]; Zn2+ (modulates enzyme expression increasing or decreasing it dependent on growth conditions, overview) [Oren Benaroya 2004]
Localisation in Azolla filiculoides: cytosol [Oren Benaroya 2004]
Source tissue in Azolla filiculoides: plant [Oren Benaroya 2004]
Names used in Azolla filiculoides: INPS [Oren Benaroya 2004]; L-myo-inositol 1-phosphate synthase [Oren Benaroya 2004]

Protein in Gleichenia glauca: studied in [Chettri 2005]
Substrates and products in Gleichenia glauca: D-Glucose 6-phosphate -> L-myo-Inositol 1-phosphate [Chettri 2005]
Cofactors in Gleichenia glauca: NAD+ (dependent on, only basal activity in absence of exogenous NAD+) [Chettri 2005]
Metals and ions in Gleichenia glauca: NH4+ (activates) [Chettri 2005]
Inhibitors (-) in Gleichenia glauca: Cu2+ [Chettri 2005]; Hg2+ [Chettri 2005]; Zn2+ [Chettri 2005]
KM in Gleichenia glauca: 0.9 mM for NAD+ (pH 7.5) [Chettri 2005]; 0.922 mM for D-glucose 6-phosphate (pH 7.5) [Chettri 2005]
Source tissue in Gleichenia glauca: pinnule (reproductive pinnule) [Chettri 2005]
pH optimum in Gleichenia glauca: 7.5 [Chettri 2005]
Purification in Gleichenia glauca: from the reproductive pinnules by low-speed centrifugation, streptomycin sulfate precipitation, ammonium sulafte fractionation, DEAE ion exchange chromatography, and gel filtration [Chettri 2005]
Names used in Gleichenia glauca: L-myo-Inositol-1-phosphate synthase [Chettri 2005]

Protein in Streptomyces sp.: Streptomyces griseus; streptomycin producing and streptomycin non-producing strains [Sipos 1989]; studied in [Majumder 1997]
Natural substrates and products in Streptomyces sp.: D-Glucose 6-phosphate -> ? (the enzyme catalyzes the first committed step in the production of all inositol containing compounds, including phospholipids) [Majumder 1997]
Substrates and products in Streptomyces sp.: D-Glucose 6-phosphate -> L-myo-Inositol 1-phosphate [Sipos 1989, Majumder 1997]
Cofactors in Streptomyces sp.: NAD+ (complete activity without addition of NAD+) [Sipos 1989]
Metals and ions in Streptomyces sp.: Mg2+ (required) [Sipos 1989]
KM in Streptomyces sp.: 0.52 mM for glucose 6-phosphate [Sipos 1989]
Molecular weight in Streptomyces sp.: 216000 Da (gel filtration) [Sipos 1989]; 260000 Da [Majumder 1997]
pH optimum in Streptomyces sp.: 8.3 [Sipos 1989]
Temperature optimum in Streptomyces sp.: 45 °C [Sipos 1989]
Storage in Streptomyces sp.: 0°C, 70% loss of activity after 18 h, enzyme in crude extract. Stabilization by (NH4)2SO4 and dimethyl sulfoxide in 20% solution [Sipos 1989]

Protein in Xerophyta viscosa: INO1 (A4UMS1) (isoform MIPS1) [Lehner 2008]
Substrates and products in Xerophyta viscosa: D-Glucose 6-phosphate -> L-myo-Inositol 1-phosphate [Lehner 2008]
Cofactors in Xerophyta viscosa: NAD+ [Lehner 2008]
Activators (+) in Xerophyta viscosa: NaCl (leaf L-myo-inositol 1-phosphate concentration increases 40fold during the first 6 h of salt stress (exposure to 300 mM NaCl)) [Lehner 2008]
Source tissue in Xerophyta viscosa: leaf [Lehner 2008]
Molecular weight in Xerophyta viscosa: 56690 Da (calculated from amino acid sequence) [Lehner 2008]
pI in Xerophyta viscosa: 5.08 (calculated from amino acid sequence) [Lehner 2008]
Cloning in Xerophyta viscosa: expressed in Escherichia coli BL21(DE3)pLysS cells [Lehner 2008]
Purification in Xerophyta viscosa: Ni-NTA resin chromatography [Lehner 2008]
Names used in Xerophyta viscosa: INO1 (isozyme) [Lehner 2008]; MIPS [Lehner 2008]; Myo-inositol-1-phosphate synthase [Lehner 2008]

Protein in Lemna gibba: studied in [Ogunyemi 1978, Majumder 1997]
Natural substrates and products in Lemna gibba: D-Glucose 6-phosphate -> ? (the key enzyme in the biosynthesis of myo-inositol, and the derivatives of myo-inositol like phytic acid and the inositol phosphatides) [Ogunyemi 1978]; D-Glucose 6-phosphate -> ? (the enzyme catalyzes the first committed step in the production of all inositol containing compounds, including phospholipids) [Majumder 1997]
Substrates and products in Lemna gibba: D-Glucose 6-phosphate -> L-myo-Inositol 1-phosphate [Ogunyemi 1978, Majumder 1997]
Cofactors in Lemna gibba: NAD+ (bound to the enzyme) [Ogunyemi 1978]
Inhibitors (-) in Lemna gibba: EDTA (reactivation by Mn2+) [Ogunyemi 1978]
KM in Lemna gibba: 0.035 mM for glucose 6-phosphate [Ogunyemi 1978]
Subunits in Lemna gibba: trimer (3 * 45000, SDS-PAGE in presence of 2-mercaptoethanol) [Ogunyemi 1978, Majumder 1997]
Molecular weight in Lemna gibba: 45000 Da (3 * 45000, SDS-PAGE in presence of 2-mercaptoethanol) [Ogunyemi 1978, Majumder 1997]; 135000 Da (gel filtration) [Ogunyemi 1978, Majumder 1997]
pH optimum in Lemna gibba: 7.7 [Majumder 1997]

Protein in Hordeum vulgare / Nicotiana tabacum / Perilla frutescens / Pisum sativum / Sesamum indicum / Solanum tuberosum: studied in [Abid 2009]
Substrates and products in Hordeum vulgare / Nicotiana tabacum / Perilla frutescens / Pisum sativum / Sesamum indicum / Solanum tuberosum: D-Glucose 6-phosphate -> L-myo-Inositol 1-phosphate [Abid 2009]
Cofactors in Hordeum vulgare / Nicotiana tabacum / Perilla frutescens / Pisum sativum / Sesamum indicum / Solanum tuberosum: NAD+ [Abid 2009]
Function in Hordeum vulgare / Nicotiana tabacum / Perilla frutescens / Pisum sativum / Sesamum indicum / Solanum tuberosum: physiological function (MIPS is a pivotal biosynthetic enzyme in the myo-inositol pathway, including the synthesis of phytic acid) [Abid 2009]
Localisation in Hordeum vulgare / Nicotiana tabacum / Perilla frutescens / Pisum sativum / Sesamum indicum / Solanum tuberosum: cytosol [Abid 2009]
Source tissue in Hordeum vulgare / Nicotiana tabacum / Perilla frutescens / Pisum sativum / Sesamum indicum / Solanum tuberosum: cotyledon [Abid 2009]; embryo [Abid 2009]; leaf [Abid 2009]; root [Abid 2009]
Names used in Hordeum vulgare / Nicotiana tabacum / Perilla frutescens / Pisum sativum / Sesamum indicum / Solanum tuberosum: MIPS [Abid 2009]; myo-inositol phosphate synthase [Abid 2009]

Protein in Triticum aestivum: MIPS2 (G8HMZ0), MIPS (Q9S7U0) [Khurana 2012]
Expression in Triticum aestivum: up-regulated (isoenzyme TaMIPS2 is highly inducible by heat stress in both root and shoot tissues of wheat seedlings at different time points) [Khurana 2012]
Localisation in Triticum aestivum: cytosol (predicted localisation) [Khurana 2012]
Source tissue in Triticum aestivum: plant ovary (transcript levels increase in unfertilized ovaries and significant amounts are present during the recovery period) [Khurana 2012]; root (isoenzyme TaMIPS1 shows constitutive expression in both roots as well as shoots) [Khurana 2012]; seed (transcript is expressed during different developing seed stages upon heat stress) [Khurana 2012]; shoot (isoenzyme TaMIPS1 shows constitutive expression in both roots as well as shoots) [Khurana 2012]
Molecular weight in Triticum aestivum: 56130 Da (amino acid sequence) [Khurana 2012]; 56300 Da (amino acid sequence) [Khurana 2012]
Names used in Triticum aestivum: TaMIPS1 [Khurana 2012]; TaMIPS2 [Khurana 2012]

Protein in Cyberlindnera jadinii: studied in [Ogunyemi 1994]
Natural substrates and products in Cyberlindnera jadinii: D-Glucose 6-phosphate -> ? (key enzyme in myo-inositol biosynthetic pathway) [Ogunyemi 1994]
Substrates and products in Cyberlindnera jadinii: D-Glucose 6-phosphate -> L-myo-Inositol 1-phosphate [Ogunyemi 1994]
Metals and ions in Cyberlindnera jadinii: Mg2+ (slight activation) [Ogunyemi 1994]; Mn2+ (activation) [Ogunyemi 1994]
Inhibitors (-) in Cyberlindnera jadinii: EDTA (reactivation by some divalent cations) [Ogunyemi 1994]
KM in Cyberlindnera jadinii: 0.06 mM for glucose 6-phosphate [Ogunyemi 1994]
Molecular weight in Cyberlindnera jadinii: 105000 Da (gel filtration) [Ogunyemi 1994]
pH optimum in Cyberlindnera jadinii: 7.8 [Ogunyemi 1994]
Storage in Cyberlindnera jadinii: 4°C, very stable in 0.1 M Tris-acetate buffer, pH 7.8, 14% loss of activity after 7 days and 51% loss of activity after 1 month [Ogunyemi 1994]

Protein in Ricinus communis: MIPS (C7B9C0) [Wei 2010]
Function in Ricinus communis: physiological function (MIPS plays an important role in the defensive mechanisms of Ricinus communis against drought stress) [Wei 2010]
Expression in Ricinus communis: up-regulated (MIPS expression is increased in leaves, stems, and roots after drought stress) [Wei 2010]
Source tissue in Ricinus communis: leaf [Wei 2010]; root [Wei 2010]; stem [Wei 2010]
Cloning in Ricinus communis: gene MIPS, DNA and amino acid sequence determination and analysis, sequence comparisons, semi-quantitative RT-PCR expression analysis in different tissues [Wei 2010]
Names used in Ricinus communis: L-myo-Inositol-1-phosphate synthase [Wei 2010]; MIPS [Wei 2010]

Protein in Actinidia deliciosa: K4MTP0 [Cui 2013]
Expression in Actinidia deliciosa: up-regulated (expression highest at the young fruit stage) [Cui 2013]
Source tissue in Actinidia deliciosa: flower [Cui 2013]; leaf [Cui 2013]; carpopodia [Cui 2013]; petiole [Cui 2013]
Molecular weight in Actinidia deliciosa: 56500 Da (amino acid sequence) [Cui 2013]
Names used in Actinidia deliciosa: L-myo-Inositol-1-phosphate synthase [Cui 2013]; MIPS [Cui 2013]

Protein in Candida albicans: studied in [Majumder 1997, Reynolds 2009]
Natural substrates and products in Candida albicans: D-Glucose 6-phosphate -> ? (the enzyme catalyzes the first committed step in the production of all inositol containing compounds, including phospholipids) [Majumder 1997]
Substrates and products in Candida albicans: D-Glucose 6-phosphate -> L-myo-Inositol 1-phosphate [Majumder 1997, Reynolds 2009]
Cofactors in Candida albicans: NAD+ [Reynolds 2009]
Function in Candida albicans: malfunction (the inositol 3-phosphate synthase-deficient mutant is virulent in mice as the wild type) [Reynolds 2009]
Subunits in Candida albicans: x * 57781,calculation from nucleotide sequence [Majumder 1997]
Names used in Candida albicans: Ino1p [Reynolds 2009]; inositol 3-phosphate synthase [Reynolds 2009]

Protein in Methanothermobacter thermautotrophicus: studied in [Morii 2009]
Substrates and products in Methanothermobacter thermautotrophicus: D-glucose 6-phosphate -> 1L-myo-inositol 1-phosphate [Morii 2009]
Cofactors in Methanothermobacter thermautotrophicus: NAD+ [Morii 2009]
Specific activity in Methanothermobacter thermautotrophicus: 0.0003 µmol/min/mg (crude enzyme, in 50mM Bicine buffer (pH 8.5), at 60°C) [Morii 2009]
Localisation in Methanothermobacter thermautotrophicus: membrane [Morii 2009]
Purification in Methanothermobacter thermautotrophicus: partially purified by ammonium sulfate fractionation (50-70%) [Morii 2009]
Names used in Methanothermobacter thermautotrophicus: Inositol 1-phosphate synthase [Morii 2009]; IP synthase [Morii 2009]

References:
[Ishitani 1996] Ishitani, M.; Majumder, A.L.; Bornhouser, A.; Michalowski, C.B.; Jensen, R.G.; Bohnert, H.J. Coordinate transcriptional induction of myo-inositol metabolism during environmental stress (1996), Plant J., 9, 537-548.
[Ogunyemi 1978] Ogunyemi, E.O.; Pittner, F.; Hoffmann-Ostenhof, O. Studies on the biosynthesis of cyclitols, XXXVI. Purification of myo-inositol-1-phosphate synthase of duckweed, Lemna gibba to homogeneity by affinity chromatography on NAD-Sepharose. Molecular and catalytic properties of the enzyme (1978), Hoppe-Seyler's Z. Physiol. Chem., 359, 613-616.
[Sherman 1981] Sherman, W.R.; Loewus, M.W.; Pina, M.Z.; Wong, Y.H.H. Studies on myo-inositol-1-phosphate synthase from Lilium longiflorum pollen, Neurospora crassa and bovine testis. Further evidence that a classical aldolase step is not utilized (1981), Biochim. Biophys. Acta, 660, 299-305.
[Loewus 1984] Loewus, M.W.; Bedgar, D.L.; Loewus, F.A. 1L-myo-Inositol 1-phosphate synthase from pollen of Lilium longiflorum (1984), J. Biol. Chem., 259, 7644-7647.
[Sipos 1989] Sipos, L.; Szabo, G. Myo-inositol-1-phosphate synthase in different Streptomyces griseus variants (1989), FEMS Microbiol. Lett., 65, 339-344.
[Ogunyemi 1994] Ogunyemi, E.O. Purification and characterisation of myo-inositol-1-phosphate synthase of the yeast Candida utilis (1994), Biokemistri, 4, 97-102.
[RayChaudhuri 1997] RayChaudhuri, A.; Hait, N.C.; das Gupta, S.; Bhaduri, T.J.; Deb, R.; Majumder, A.L. L-myo-Inositol 1-phosphate synthase from plant sources (1997), Plant Physiol., 115, 727-736.
[Majumder 1997] Majumder, A.L.; Johnson, M.D.; Henry, S.A. 1L-myo-Inositol-1-phosphate synthase (1997), Biochim. Biophys. Acta, 1348, 245-256.
[Loewus 1980a] Loewus, M.W.; Loewus, F.A. The C-5 hydrogen isotope-effect in myo-inositol 1-phosphate synthase as evidence for the myo-inositol oxidation-pathway (1980), Carbohydr. Res., 82, 333-342.
[Gumber 1984] Gumber, S.C.; Loewus, M.W.; Loewus, F.A. myo-Inositol-1-phosphate synthase from pine pollen: sulfhydryl involvement at the active site (1984), Arch. Biochem. Biophys., 231, 372-377.
[Loewus 1980b] Loewus, M.W.; Loewus, F.A.; Brillinger, G.U.; Otsuka, H.; Floss, H.G. Stereochemistry, of the myo-inositol-1-phosphate synthase reaction (1980), J. Biol. Chem., 255, 11710-11712.
[Chettri 2005] Chettri, D.R.; Choudhuri, M.; Mukherjee, A.K.; Adhikari, J. L-myo-inositol-1-phosphate synthase: partial purification and characterization from Gleichenia glauca (2005), Biol. Plant., 49, 59-63.
[Shukla 2004] Shukla, S.; VanToai, T.T.; Pratt, R.C. Expression and nucleotide sequence of an INS (3) P1 synthase gene associated with low-phytate kernels in maize (Zea mays L.) (2004), J. Agric. Food Chem., 52, 4565-4570.
[Chhetri 2004] Chhetri, D.R.; Chiu, P.F. Identification and characterization of L-myo-inositol-1-phosphate synthase from Taxus baccata L (2004), J. Phytol. Res., 17, 141-146.
[Oren Benaroya 2004] Oren Benaroya, R.; Zamski, E.; Tel-Or, E. L-myo-inositol 1-phosphate synthase in the aquatic fern Azolla filiculoides (2004), Plant Physiol. Biochem., 42, 97-102.
[Chiera 2007] Chiera, J.; Grabau, E. Localization of myo-inositol phosphate synthase (GmMIPS-1) during the early stages of soybean seed development (2007), J. Exp. Bot., 58, 2261-2268.
[Lehner 2008] Lehner, A.; Chopera, D.R.; Peters, S.W.; Keller, F.; Mundree, S.G.; Thomson, J.A.; Farrant, J.M. Protection mechanisms in the resurrection plant Xerophyta viscosa: cloning, expression, characterisation and role of XvINO1, a gene coding for a myo-inositol 1-phosphate synthase [Erratum: 2008, v. 35, no. 2, p. 171.] (2008), Funct. Plant Biol., 35, 26-39.
[Abid 2009] Abid, G.; Silue, S.; Muhovski, Y.; Jacquemin, J.M.; Toussaint, A.; Baudoin, J.P. Role of myo-inositol phosphate synthase and sucrose synthase genes in plant seed development (2009), Gene, 439, 1-10.
[Morii 2009] Morii, H.; Kiyonari, S.; Ishino, Y.; Koga, Y. A novel biosynthetic pathway of archaetidyl-myo-inositol via archaetidyl-myo-inositol phosphate from CDP-archaeol and D-glucose 6-phosphate in methanoarchaeon Methanothermobacter thermautotrophicus cells (2009), J. Biol. Chem., 284, 30766-30774.
[Reynolds 2009] Reynolds, T.B. Strategies for acquiring the phospholipid metabolite inositol in pathogenic bacteria, fungi and protozoa: making it and taking it (2009), Microbiology, 155, 1386-1396.
[Wei 2010] Wei, W.; Dai, X.; Wang, Y.; Chuan, Y.; Gou, C.; Chen, F. Cloning and expression analysis of 1 l-myo-inositol-1-phosphate synthase gene from Ricinus communis L. (2010), Z. Naturforsch. C, 65, 501-507.
[Khurana 2012] Khurana, N.; Chauhan, H.; Khurana, P. Expression analysis of a heat-inducible, myo-inositol-1-phosphate synthase (MIPS) gene from wheat and the alternatively spliced variants of rice and Arabidopsis (2012), Plant Cell Rep., 31, 237-251.
[Cui 2013] Cui, M.; Liang, D.; Wu, S.; Ma, F.; Lei, Y. Isolation and developmental expression analysis of L-myo-inositol-1-phosphate synthase in four Actinidia species (2013), Plant Physiol. Biochem., 73, 351-358.
[Kalujnaia 2016] Kalujnaia, S.; Hazon, N.; Cramb, G. Myo-inositol phosphate synthase expression in the European eel (Anguilla anguilla) and Nile tilapia (Oreochromis niloticus) effect of seawater acclimation (2016), Am. J. Physiol. Regul. Integr. Comp. Physiol., 311, R287-R298 .
[Hazra 2016] Hazra, A.; Nandy Datta, P. Myo-inositol 1-phosphate synthase - The chosen path of evolution (2016), Biotechnologia, 97, 95-108 .
[Lu 2018] Lu, Y.; Wang, L.; Teng, F.; Zhang, J.; Hu, M.; Tao, Y. Production of myo-inositol from glucose by a novel trienzymatic cascade of polyphosphate glucokinase, inositol 1-phosphate synthase and inositol monophosphatase (2018), Enzyme Microb. Technol., 112, 1-5 .